Tsc22d3: innate immunity interactions
Curated in InnateDB. Organism: Mus musculus.

- Tsc22d3 physically interacts with Raf1 (physical interaction). coimmunoprecipitation, thymocyte, PMID 12391160